NRXN1
Organism: Homo sapiens
Protein name: Neurexin-1

Receptors in cell-cell communication lists:
- NLGN1 (Neuroligin-1): listed by Baccin 2019 (via LIANA), CellChatDB (via LIANA), CellChatDB v2, ConnectomeDB2025, LIANA consensus, NeuronChatDB, NicheNet v1, NicheNet v2, OmniPath ligrecextra; NRXN signalling; cell-cell contact; KEGG: hsa04514; Synaptic adhesion molecule; inferred from the human pair; PMID 9325340, 8576240, 14522992, 12796785
- NLGN2 (Neuroligin-2): listed by Baccin 2019 (via LIANA), CellChatDB (via LIANA), CellChatDB v2, ConnectomeDB2025, LIANA consensus, NeuronChatDB, NicheNet v2, OmniPath ligrecextra; NRXN signalling; cell-cell contact; KEGG: hsa04514; Synaptic adhesion molecule; inferred from the human pair; PMID 17042500, 8576240, 22626543, 22626542
- NLGN3 (Neuroligin-3): listed by Baccin 2019 (via LIANA), CellChatDB (via LIANA), CellChatDB v2, ConnectomeDB2025, LIANA consensus, NeuronChatDB, NicheNet v2, OmniPath ligrecextra; NRXN signalling; cell-cell contact; KEGG: hsa04514; Synaptic adhesion molecule; inferred from the human pair; PMID 17042500, 33758193, 8576240, 9325340
- ADGRL1 (Adhesion G protein-coupled receptor L1): listed by CellChatDB v2, CellPhoneDB v5, ConnectomeDB2025, ICELLNET v2, OmniPath ligrecextra; ADGRL signalling; cell-cell contact; Signaling by Neurexin; receptor-receptor; Adhesion GPCR; inferred from the human pair; PMID 25728924, 34022279, 27091502, 35907405, 28968187, 22262843
- DAG1 (Dystroglycan 1): listed by CellChatDB v2, CellPhoneDB v5, ConnectomeDB2025, NicheNet v1, NicheNet v2; NRXN signalling; cell-cell contact; Signaling by Neurexin; receptor-receptor; inferred from the human pair; predicted; PMID 21628410, 29100073, 11470830
- CLSTN3 (Calsyntenin-3): listed by CellChatDB v2, ConnectomeDB2025; NRXN signalling; cell-cell contact; inferred from the human pair; PMID 32434929
- LRRTM1 (Leucine-rich repeat transmembrane neuronal protein 1): listed by CellChatDB v2, ConnectomeDB2025; NRXN signalling; cell-cell contact; inferred from the human pair; PMID 20519524, 20064387, 20064388
- LRRTM2 (Leucine-rich repeat transmembrane neuronal protein 2): listed by CellChatDB v2, ConnectomeDB2025; NRXN signalling; cell-cell contact; inferred from the human pair; PMID 20519524, 20064387, 20064388, 39394199
- LRRTM3 (Leucine-rich repeat transmembrane neuronal protein 3): listed by CellChatDB v2, ConnectomeDB2025; NRXN signalling; cell-cell contact; inferred from the human pair; PMID 20519524, 20064387, 20064388, 26776509
- LRRTM4 (Leucine-rich repeat transmembrane neuronal protein 4): listed by CellChatDB v2, ConnectomeDB2025; NRXN signalling; cell-cell contact; inferred from the human pair; PMID 20519524, 20064387, 20064388, 23911103, 31995730
- RPH3A (Rabphilin-3A): listed by Baccin 2019 (via LIANA), OmniPath ligrecextra; most lists have ligand and receptor the other way round; PMID 8901523
- VSTM2B (V-set and transmembrane domain-containing protein 2B): listed by Cellinker (via LIANA), NicheNet v2
- CBLN1 (Cerebellin-1): listed by ConnectomeDB2025; inferred from the human pair; PMID 20537373
- CLSTN1 (Calsyntenin-1): listed by CellChatDB v2; NRXN signalling; cell-cell contact; PMID 32434929
- CLSTN2 (Calsyntenin-2): listed by CellChatDB v2; NRXN signalling; cell-cell contact; PMID 32434929
- NLGN4X (Neuroligin-4, X-linked): listed by NeuronChatDB; most lists have ligand and receptor the other way round; Synaptic adhesion molecule
- NLGN4Y (Neuroligin-4, Y-linked): listed by NeuronChatDB; Synaptic adhesion molecule